Organism: Drosophila melanogaster

Receptors in cell-cell communication lists:
Ca-alpha1D (Voltage-dependent calcium channel type D subunit alpha-1): listed by FlyPhoneDB2; other; moderate rank; prediction
[this ligand] (Fasciclin-2): listed by FlyPhoneDB2; other; high rank; annotation

Ligand: Fas2
Protein name: Fasciclin-2